(S)-Norcoclaurine (cpd03675) in ModelSEED biochemistry

formula C16H18NO3, charge 1, mass 271.0; SMILES Oc1ccc(C[C@@H]2[NH2+]CCc3cc(O)c(O)cc32)cc1; InChIKey WZRCQWQRFZITDX-AWEZNQCLSA-O

Synonyms: (1S)-6,7-dihydroxy-1-(4-hydroxybenzyl)-1,2,3,4-tetrahydroisoquinolinium; (S)-norcoclaurinium; (S)-norcoclaurinium cation; 6,7-Dihydroxy-(1S)-[(4-hydroxyphenyl)methyl]-1,2,3,4- tetrahydroisoquinoline; 6,7-Dihydroxy-(1S)-[(4-hydroxyphenyl)methyl]-1,2,3,4-tetrahydroisoquinoline

KEGG C06160; ChEBI 58253

Formed in:
- Dopamine + 4-Hydroxyphenylacetaldehyde => H2O + (S)-Norcoclaurine (rxn02997, EC 4.2.1.78)
Consumed in:
- S-Adenosyl-L-methionine + (S)-Norcoclaurine <=> S-Adenosyl-homocysteine + H+ + (S)-Coclaurine (rxn03472, EC 2.1.1.128)